nt5e (ZFIN:ZDB-GENE-040426-1261)
Organism: Danio rerio
Type: Gene Ontology causal activity model

Annotated activities:
- nt5e acts causally upstream of or within response to copper ion [PMID 17499414]